# The Cobalt-Bisdicarbollide-type Cationic Peptide Carrier (CBC-PC) Family (TC 2.B.141)

Transporter Classification Database family. Class 2: Electrochemical Potential-driven Transporters; subclass 2.B: Nonribosomally synthesized porters.

The Cobalt-Bisdicarbollide-type Cationic Peptide Carrier (CBC-PC) Family Cobalt bisdicarbollides (COSANs) are inorganic boron-based anions that have been previously reported to permeate by themselves through lipid bilayer membranes, a propensity that is related to their superchaotropic character. Chen et al. 2023 introduced their use as selective and efficient molecular carriers of otherwise impermeable hydrophilic oligopeptides through both artificial and cellular membranes, without causing membrane lysis or poration at low micromolar carrier concentrations. COSANs transport not only arginine-rich but also lysine-rich peptides, whereas low-molecular-weight analytes such as amino acids as well as neutral and anionic cargos (phalloidin and BSA) are not transported. In addition to the unsubstituted isomers (known as ortho- and meta-COSAN), four derivatives bearing organic substituents or halogen atoms have been evaluated, and all six of them surpass established carriers such as pyrenebutyrate in terms of activity. U-tube experiments and black lipid membrane conductance measurements establish that the transport across model membranes is mediated by a molecular carrier mechanism. Transport experiments in living cells showed that a fluorescent peptide cargo, FITC-Arg8, is delivered into the cytosol.